Substrate metabolic changes in cardiomyocytes in ischemic heart disease, treatment strategies and the role of stem cells in regulation of metabolism
Metabolic regulation for the treatment of ischemic heart disease with stem cells and extracellular vesicles. Shouting Liu, et al. NPJ Cardiovasc Health. 2025;2(NA). PMC12912455, F1

Glucose, free fatty acids, β-hydroxybutyrate, and branched-chain amino acids enter cardiomyocytes and are metabolized to generate acetyl-CoA, which then enters the tricarboxylic acid cycle. This cycle generates reducing equivalents that fuel the electron transport chain, ultimately producing large amounts of ATP. Enhancing glucose, BCAA and ketone metabolism can provide cardioprotective effects in ischemic myocardium. Current research on stem cell therapy for ischemic heart disease mainly focuses on regulating glucose metabolism. Enzymes highlighted in blue-background boxes represent key regulatory points in the pathway. Red, blue, and purple arrows indicate pathological metabolic changes in IHD, stem cell-induced metabolic changes, and treatment strategies, respectively. Double-headed arrows represent bidirectional regulation

Possible Homo sapiens genes, matched automatically to the figure's text: CD36, GAPDH, CS, BDH1
Possible Mus musculus genes, matched automatically to the figure's text: Cd36, Hk, Gapdh, pk, Acc, Tag, Cpt2, Cs, Bdh1
